sep01502 in Staphylococcus epidermidis ATCC 12228
Subsystem of Genome-scale metabolic model of Staphylococcus epidermidis ATCC 12228 (BioModels MODEL2012220002), a genome-scale metabolic model of Staphylococcus epidermidis ATCC 12228. It holds 9 reactions and 6 genes.

- L-Alanine ⇌ D-Alanine in the cytosol. Alanine racemase (EC 5.1.1.1), encoded by NP_764634.1 or NP_765229.1. Rhea 20249, 20250; KEGG R00401; MetaNetX MNXR95693, MNXR626.
- 2 D-Alanine + ATP → ADP + D-Alanyl-D-alanine + H+ + Phosphate in the cytosol. D-alanine-D-alanine ligase (reversible) (EC 6.3.2.4), encoded by NP_765236.1. Rhea 11224, 11225; KEGG R01150; MetaNetX MNXR95678, MNXR614.
- D-Alanyl-D-alanine + ATP + UDP-N-acetylmuramoyl-L-alanyl-D-gamma-glutamyl-meso-2,6-diaminopimelate → ADP + H+ + Phosphate + UDP-N-acetylmuramoyl-L-alanyl-D-glutamyl-meso-2,6-diaminopimeloyl-D-alanyl-D-alanine in the cytosol. UDP-N-acetylmuramoyl-L-alanyl-D-glutamyl-meso-2,6-diaminopimeloyl-D-alanyl-D-alanine synthetase (EC 6.3.2.10), encoded by NP_765235.1. Rhea 28374, 28375; KEGG R04617; MetaNetX MNXR105094, MNXR5251.
- Undecaprenyl phosphate + UDP-N-acetylmuramoyl-L-alanyl-D-glutamyl-meso-2,6-diaminopimeloyl-D-alanyl-D-alanine → Undecaprenyl-diphospho-N-acetylmuramoyl-L-alanyl-D-glutamyl-meso-2,6-diaminopimeloyl-D-alanyl-D-alanine + UMP in the cytosol. Phospho-N-acetylmuramoyl-pentapeptide-transferase (meso-2,6-diaminopimelate) (EC 2.7.8.13), encoded by NP_764412.1. MetaNetX MNXR102373, MNXR4101.
- UDP-N-acetyl-D-glucosamine + Undecaprenyl-diphospho-N-acetylmuramoyl-L-alanyl-D-glutamyl-meso-2,6-diaminopimeloyl-D-alanyl-D-alanine → H+ + Undecaprenyl-diphospho-N-acetylmuramoyl-(N-acetylglucosamine)-L-ala-D-glu-meso-2,6-diaminopimeloyl-D-ala-D-ala + UDP in the cytosol. UDP-N-acetylglucosamine-N-acetylmuramyl-(pentapeptide)pyrophosphoryl-undecaprenol N-acetylglucosamine transferase (EC 2.4.1.227), encoded by NP_764665.1. Rhea 31227, 31228; KEGG R05032, R06174; MetaNetX MNXR139325, MNXR105037.
- UDP-N-acetylmuramoyl-L-alanyl-D-glutamyl-L-lysyl-D-alanyl-D-alanine + Undecaprenyl phosphate → Undecaprenyl-diphospho-N-acetylmuramoyl-L-alanyl-D-glutamyl-L-lysyl-D-alanyl-D-alanine + UMP in the cytosol. Phospho N acetylmuramoyl pentapeptide transferase alpha glutamate (EC 2.7.8.13), encoded by NP_764412.1. MetaNetX MNXR138683.
- UDP-N-acetyl-D-glucosamine + Undecaprenyl-diphospho-N-acetylmuramoyl-L-alanyl-D-glutamyl-L-lysyl-D-alanyl-D-alanine → Undecaprenyl-diphospho-N-acetylmuramoyl-(N-acetylglucosamine)-L-alanyl-D-glutamyl-L-lysyl-D-alanyl-D-alanine + H+ + UDP in the cytosol. UDP N acetylglucosamine N acetylmuramyl pentapeptide pyrophosphoryl undecaprenol N acetylglucosamine transferase (EC 2.4.1.227), encoded by NP_764665.1. MetaNetX MNXR105035.
- UDP-N-acetylmuramoyl-L-alanyl-gamma-D-glutamyl-L-lysyl-D-alanyl-D-alanine + Undecaprenyl phosphate → UMP + Undecaprenyl-diphospho-N-acetylmuramoyl-L-alanyl-gamma-D-glutamyl-L-lysyl-D-alanyl-D-alanine in the cytosol. Phospho-N-acetylmuramoyl-pentapeptide-transferase (gamma-glutamate) (EC 2.7.8.13), encoded by NP_764412.1. MetaNetX MNXR102372.
- Undecaprenyl-diphospho-N-acetylmuramoyl-L-alanyl-gamma-D-glutamyl-L-lysyl-D-alanyl-D-alanine + UDP-N-acetyl-D-glucosamine → Undecaprenyl-diphospho-N-acetylmuramoyl-(N-acetylglucosamine)-L-alanyl-gamma-D-glutamyl-L-lysyl-D-alanyl-D-alanine + H+ + UDP in the cytosol. UDP-N-acetylglucosamine-N-acetylmuramyl-(pentapeptide)pyrophosphoryl-undecaprenol N-acetylglucosamine transferase (EC 2.4.1.227), encoded by NP_764665.1. Rhea 23195, 23192; KEGG R06173, R05662; MetaNetX MNXR105036.